Organism: Shewanella piezotolerans (strain WP3 / JCM 13877)

Sub-pathway: pyridoxine 5'-phosphate from D-erythrose 4-phosphate
Step 1 of 5: D-erythrose-4-phosphate dehydrogenase, gene epd (swp_4243), UniProt B8CU41, EC 1.2.1.72
  D-erythrose 4-phosphate + NAD(+) + H2O = 4-phospho-D-erythronate + NADH + 2 H(+) [RHEA:12056]
  Location: Cytoplasm
  Function: Catalyzes the NAD-dependent conversion of D-erythrose 4-phosphate to 4-phosphoerythronate.
  Evidence for the pathway: by sequence model
Step 3 of 5: Phosphoserine aminotransferase, gene serC (swp_2485), UniProt B8CMG9, EC 2.6.1.52
  O-phospho-L-serine + 2-oxoglutarate = 3-phosphooxypyruvate + L-glutamate [RHEA:14329]
  4-(phosphooxy)-L-threonine + 2-oxoglutarate = (R)-3-hydroxy-2-oxo-4-phosphooxybutanoate + L-glutamate [RHEA:16573]
  Cofactors: pyridoxal 5'-phosphate
  Location: Cytoplasm
  Function: Catalyzes the reversible conversion of 3-phosphohydroxypyruvate to phosphoserine and of 3-hydroxy-2-oxo-4-phosphonooxybutanoate to phosphohydroxythreonine.
  Evidence for the pathway: by sequence model

Pathway: pyridoxine 5'-phosphate biosynthesis (cofactor biosynthesis) in Shewanella piezotolerans (strain WP3 / JCM 13877).
